Diaminopimelate epimerase (dapF, b3809, UniProt P0A6K1); also called DAP epimerase

Organism: Escherichia coli K-12 MG1655
EC: 5.1.1.7
Location: Cytoplasm
General function: Involved in diaminopimelate epimerase activity
Specific function: LL-2,6-diaminoheptanedioate = meso- diaminoheptanedioate

Reactions:
Diaminopimelic acid <=> meso-diaminopimelate

Metabolites:
Diaminopimelic acid; Meso-2,6-Diaminoheptanedioate

Gene Ontology:
Component: cell part; cytoplasm; intracellular part
Function: amino-acid racemase activity; catalytic activity; diaminopimelate epimerase activity; isomerase activity; racemase and epimerase activity; racemase and epimerase activity, acting on amino acids and derivatives
Process: aspartate family amino acid metabolic process; cellular amino acid and derivative metabolic process; cellular amino acid metabolic process; cellular metabolic process; lysine biosynthetic process; lysine biosynthetic process via diaminopimelate; lysine metabolic process; metabolic process

References:
PMID 9278503, PMID 2254268, PMID 1379743, PMID 16738553, PMID 3057443, PMID 8874804